selenon (ZFIN:ZDB-GENE-030327-7)
GO-CAM causal activity model. Organism: Danio rerio.

Annotated activities:
- selenon acts causally upstream of or within skeletal muscle fiber development [PMID 17123513]